Pathway figure: PI3K in cancer: divergent roles of isoforms, modes of activation, and therapeutic targeting
Paper: PMC4384662
Automatic matches of the figure's words to Homo sapiens gene names (unchecked): RAC1, CDC42, EGFR, BCR, CD19, CD28, CD40, PTEN
